Phosphoglycerate kinase 1 (phosphoglycerate kinase, PGK1, UniProt P00560)

Organism: Saccharomyces cerevisiae S288C
EC: 2.7.2.3

Reactions catalysed
Glyceric acid 1,3-biphosphate + Adenosine diphosphate => 3-Phosphoglyceric acid + Adenosine triphosphate